Pathway figure: Genome-wide transcriptomic analysis uncovers the molecular basis underlying early flowering and apetalous characteristic in Brassica napus L
Paper: Genome-wide transcriptomic analysis uncovers the molecular basis underlying early flowering and apetalous characteristic in Brassica napus L. Kunjiang Yu, et al. Sci Rep. 2016;6:30576. PMC4962316, Figure 5
Automatic matches of the figure's words to Homo sapiens gene names (unchecked): CRY2, GNAI1, COP1, MSI1, PRR5, GNAT2, GNAI2, GNAI3, SFTPA1, JUN, GNAZ, GNAT3, FOSL2, GNAO1, JUNB, FOSL1, FOSB, JUND, FOS, GNAT1

Caption: In the vernalization pathway, AGL19 acts as an activator of the FM identity genes (LFY and AP1), while both MAF2 and FLC repress SOC1 expression; VIN3 and VRN1 shut down FLC transcription by methylating the histones of the FLC-associated chromatin. For the photoperiod pathway, CRY2, as a receptor of blue light, represses COP1, which is the E3 ubiquitin ligase ubiquitinating CO. CO acts as a key activator of FT and SOC1, which play vital roles in integrating multiple flowering signals. SPA1 and SPA3 bind to COP1 and regulate CO protein levels. CDF1 acts as a suppressor of CO transcription. FKF1 represses CDF1 expression together with GI, and promotes CO expression. MSI1 acts upstream of the CO-FT pathway to enable an efficient photoperiodic response. FT protein (blue font), as a florigen transferred from leaf to shoot apex (blue dotted arrow), interacts with the FD protein at the shoot apex and activates downstream targets, such as SOC1 and AP1. In addition, autonomous, GA and aging pathways probably participated in the early flowering of line APL01 (pathways indicated in dark gray). Genes indicated in red are up-regulated, while genes indicated in green are down-regulated in shoot apical meristems or leaves of line APL01 compared with those of line PL01. Genes in black are not significantly changed between two lines, genes indicated in blue represent protein. Arrows represent the promotion or gene activation, and blunted lines represent gene repression. The detailed gene functions are described in .
